Automatic matches of the figure's words to Homo sapiens gene names (unchecked): TNF, CSF1, GFAP

Caption: After PNI, several cellular changes are observed in the spinal cord, the injury site, and target organs.Following PNI, at the site of the injured nerve, M1 macrophages secrete inflammatory cytokines in the short term, and long-term axonal deprivation leads to Schwann cell atrophy and upregulation of inhibitory molecules that hinder axon regeneration. In the spinal cord, there is an increase in oxidative stress response and gene expression levels inducing neuronal apoptosis, resulting in apoptosis of anterior horn motor neurons. At the target muscle, reactive oxygen species trigger inflammation-related genes, and inflammatory proteins cause sustained damage to skeletal muscle, further activating the proteasome signaling pathway, leading to increased protein degradation and muscle atrophy. Created using Adobe Illustrator 2022 version 26.0.0. CSF1: Colony stimulating factor 1; DRG: dorsal root ganglion; EARLY: in the early stages after PNI; LATE: in the late stages after PNI; PNI: peripheral nerve injury; ROS: reactive oxygen species; SCs: Schwann cells
Paper: Multilevel analysis of the central–peripheral–target organ pathway: contributing to recovery after peripheral nerve injury. Xizi Song, et al. Neural Regen Res. 2025 Oct;20(10). PMC11826472, F2
Pathway figure: After PNI, several cellular changes are observed in the spinal cord, the injury site, and target organs
